Drug group: Zoledronic acid
KEGG drug group DG00787

Class:
- Musculo-skeletal system agent
- DG03232  Osteoporosis agent
- DG01600  Bisphosphonate

Members:
- D08689  Zoledronic acid (INN)
- D01968  Zoledronic acid (USAN); Zoledronic acid hydrate (JAN)  <JP/US>
- D06378  Zoledronate disodium (USAN)
- D06379  Zoledronate trisodium (USAN)
- D10515  Zoledronic acid hemipentahydrate (JAN)

Comment:
- ATC code: M05BA08
